Caption: Changes in metabolism of glyoxylate and dicarboxylate pathway genes and metabolites under drought stress during the booting stage. The blue and red color blocks represent the FPKM values of DEGs, while the brownish red and purple color blocks represent changes in metabolite content
Paper: Integrated transcriptome and metabolome analysis reveals the molecular mechanisms of drought response in Setaria italica during the booting stage. Meihong Huang, et al. BMC Plant Biol. 2026;26(NA). PMC13040915, F7
Pathway figure: Changes in metabolism of glyoxylate and dicarboxylate pathway genes and metabolites under drought stress during the booting stage
